RARA (retinoic acid receptor, alpha)
Signalling relations curated in SPIKE. Organism: Homo sapiens.

- Member of: RAR-RXR (complex); RAR (family)
- Upstream: CAK activates (+) RARA by phosphorylation [Keriel 2002, PMID 11955452] [Le May 2010, PMID 20725631]
- Upstream: SUMO ligases activates (+) RARA by sumoylation [Hwang 2009, PMID 19041634]
- Upstream: ESR1 activates (+) RARA by transcription regulation [Lagani?re 2005, PMID 15831516]
- Upstream: RARA regulates (effect not stated) RARA by transcription regulation [Balmer 2005, PMID 16081280]
- Downstream: RARA regulates (effect not stated) CRYAB by transcription regulation [Balmer 2005, PMID 16081280]
- Downstream: RARA regulates (effect not stated) CYP26A1 by transcription regulation [Loudig 2005, PMID 16053444]
- Downstream: RARA regulates (effect not stated) EPO by transcription regulation [Balmer 2005, PMID 16081280]
- Downstream: RARA regulates (effect not stated) ETS1 by transcription regulation [Balmer 2005, PMID 16081280]
- Downstream: RARA regulates (effect not stated) CEBPE by transcription regulation [Park 1999, PMID 10330422]
- Downstream: RARA regulates (effect not stated) CDX1 by transcription regulation [Balmer 2005, PMID 16081280]
- Downstream: RARA regulates (effect not stated) CRABP2 by transcription regulation [Balmer 2005, PMID 16081280]
- Downstream: RARA regulates (effect not stated) ABCC2 by transcription regulation [Balmer 2005, PMID 16081280]
- Downstream: RARA regulates (effect not stated) CDKN2D by transcription regulation [Tavera-Mendoza 2006, PMID 16322758]
- Downstream: RARA activates (+) CASP9 by transcription regulation [Donato 2005, PMID 16166294]
- Downstream: RARA regulates (effect not stated) APOC3 by transcription regulation [Balmer 2005, PMID 16081280]
- Downstream: RARA regulates (effect not stated) CASP9 by transcription regulation [Donato 2005, PMID 16166294]
- Downstream: RARA regulates (effect not stated) ALDH1A1 by transcription regulation [Balmer 2005, PMID 16081280]
- Downstream: RARA regulates (effect not stated) APOA1 by transcription regulation [Balmer 2005, PMID 16081280]
- Downstream: RARA regulates (effect not stated) ADRB1 by transcription regulation [Balmer 2005, PMID 16081280]
- Downstream: RARA regulates (effect not stated) RARB by transcription regulation [Balmer 2005, PMID 16081280] [Sucov 1990, PMID 2164682]
- Downstream: RARA regulates (effect not stated) RARG by transcription regulation [Balmer 2005, PMID 16081280]
- Downstream: RARA regulates (effect not stated) PLAT by transcription regulation [Bulens 1995, PMID 7706255]
- Downstream: RARA regulates (effect not stated) RARA by transcription regulation [Balmer 2005, PMID 16081280]
- Downstream: RARA regulates (effect not stated) MPO by transcription regulation [Piedrafita 1996, PMID 8662930]
- Downstream: RARA regulates (effect not stated) PCK1 by transcription regulation [Balmer 2005, PMID 16081280]
- Downstream: RARA regulates (effect not stated) KRT18 by transcription regulation [Vansant 1995, PMID 7667273]
- Downstream: RARA regulates (effect not stated) MDK by transcription regulation [Balmer 2005, PMID 16081280]
- Downstream: RARA regulates (effect not stated) RARRES1 by transcription regulation [Laperriere 2007, PMID 17239240]
- Downstream: RARA activates (+) RARG by transcription regulation [Lehmann 1992, PMID 1320193]
- Downstream: RARA regulates (effect not stated) HOXA1 by transcription regulation [Balmer 2005, PMID 16081280]
- Downstream: RARA regulates (effect not stated) HOXA4 by transcription regulation [Balmer 2005, PMID 16081280]
- Downstream: RARA regulates (effect not stated) HOXA7 by transcription regulation [Balmer 2005, PMID 16081280]
- Downstream: RARA regulates (effect not stated) HOXB1 by transcription regulation [Balmer 2005, PMID 16081280]
- Downstream: RARA regulates (effect not stated) FGF8 by transcription regulation [Balmer 2005, PMID 16081280]
- Downstream: RARA regulates (effect not stated) FOXA1 by transcription regulation [Balmer 2005, PMID 16081280]
- Downstream: RARA regulates (effect not stated) TLX2 by transcription regulation [Balmer 2005, PMID 16081280]
- Downstream: RARA regulates (effect not stated) HOXB5 by transcription regulation [Balmer 2005, PMID 16081280]
- Downstream: RARA regulates (effect not stated) HOXB4 by transcription regulation [Balmer 2005, PMID 16081280]
- Downstream: RARA regulates (effect not stated) HOXD4 by transcription regulation [Balmer 2005, PMID 16081280]
- Downstream: RARA regulates (effect not stated) NES by transcription regulation [Lothian 1999, PMID 10222142] [Balmer 2005, PMID 16081280]
- Downstream: RARA regulates (effect not stated) PLAAT4 by transcription regulation [Jiang 2005, PMID 15850806]
- Downstream: RARA regulates (effect not stated) RBP1 by transcription regulation [Balmer 2005, PMID 16081280]
- Downstream: RARA regulates (effect not stated) RXRG by transcription regulation [Balmer 2005, PMID 16081280]
- Downstream: RARA regulates (effect not stated) BTG2 by transcription regulation [Donato 2007, PMID 17234770]
- Downstream: RARA activates (+) BTG2 by transcription regulation [Donato 2007, PMID 17234770]
- Downstream: RARA activates (+) IER3 by transcription regulation [Witcher 2008, PMID 18039708]
- Downstream: RARA regulates (effect not stated) GPRC5A by transcription regulation [Laperriere 2007, PMID 17239240]
- Downstream: RARA activates (+) GPRC5A by transcription regulation [Laperriere 2007, PMID 17239240]
- Downstream: RARA regulates (effect not stated) SMYD5 by transcription regulation [Laperriere 2007, PMID 17239240]
- Downstream: RARA regulates (effect not stated) RAI1 by transcription regulation [Laperriere 2007, PMID 17239240]
- Interacts with: NR0B2 (IP) [PMID 16713569]; NKX2-1 (IP) [PMID 10617585, 16713569]; TRIM24 (IP) [PMID 9115274, 16713569]; ZNF423 [PMID 19345331]; SPEN (IP) [PMID 16713569]; NCOR1 (IP) [PMID 16713569]; FOS [PMID 2176152]; MECR [PMID 9795230]; RBP2 (IP) [PMID 16713569]; RARA [PMID 14521715]; RARA [PMID 14521715]; BMAL1 [PMID 11439184]; CCND3 (IP) [PMID 12482873, 16713569]; NPAS2 [PMID 11439184]; TADA3 (IP) [PMID 12235159, 16713569]; RXRG (IP) [PMID 16189514, 16713569]; RXRB (IP) [PMID 1310259, 16189514, 16713569]; RXRA (IP) [PMID 1310351, 10698945, 16713569, 19345331]; WTIP [PMID 20133701]; NCOA3 (IP) [PMID 16456540, 16713569]; IRX4 (IP) [PMID 11382777, 16713569]; GADD45G [PMID 10872826]; PNRC1 (Y2H) [PMID 17641689]; CLOCK [PMID 11439184]; UBE3A (IP) [PMID 16713569]
- Interacts with: GADD45A [PMID 10872826]; NR4A2 [PMID 7705655]; EZH2 (IP) [PMID 17560333]; ANP32A (IP) [PMID 16713569]; HDAC4 [PMID 12943985]; JUN [PMID 1648728]; NCOA2 (IP) [PMID 12612084, 16713569]; ZBTB16 (IP) [PMID 14521715, 16713569]; NRIP1 (IP) [PMID 12403842, 16713569, 17641689]; PML (IP) [PMID 10610177, 16713569]; PNRC2 (IP) [PMID 11574675, 16713569]; SKI [PMID 19341714]; EP300 [PMID 8779723]; NRBF2 (IP) [PMID 10786636, 16713569]; HNRNPL (Y2H) [PMID 17145710, 17353931]; HDAC3 [PMID 12943985]; NCOR2 (IP) [PMID 16713569]; KDM5A (IP) [PMID 11358960, 16713569]; NCOA1 (IP) [PMID 8754792, 16456540, 16713569]; MBD1 (Y2H) [PMID 16432238, 17145710]; NSD1 (IP) [PMID 16713569]; MED1 (IP) [PMID 16713569, 17641689]; BAG1 (IP) [PMID 9642262, 16713569]; TDG [PMID 12874288]; SP1 (IP) [PMID 10361124, 16713569]
- Interacts with: STAT5B (IP) [PMID 16713569]; MAGEB2 (Y2H) [PMID 17145710]; COPS2 (IP) [PMID 16713569]; KAT2B [PMID 14581481]; NR1H3 (IP) [PMID 16713569]; POU2F1 [PMID 10480874]; NR2E3 (IP) [PMID 10611353, 16713569]; NCOA6 (IP) [PMID 16713569]; TRIP4 (IP) [PMID 10454579, 16713569]; LIMD1 [PMID 20133701]; AJUBA [PMID 20133701]; CDK7 (IP) [PMID 16713569]; MED25 (Y2H) [PMID 17641689]; GATA2 (IP) [PMID 16713569]